MNXR152163: Galactosyltransferase I (LPS core synthesis)

Reaction: UDP + H(+) + Galactosyl-glucosyl-inner core oligosaccharide lipid A = UDP-alpha-D-glucose + Glucosyl-inner core oligosaccharide lipid A
Mass and charge balanced.

The same reaction in each source database:
- BiGG GALT1 (Galactosyltransferase I (LPS core synthesis)): Galactosyl-glucosyl-inner core oligosaccharide lipid A + H+ + UDP C9H11N2O12P2 = Glucosyl-inner core oligosaccharide lipid A + UDPglucose
- VMH GALT1: UDPglucose + glucosyl-inner core oligosaccharide lipid A => h + UDP + galactosyl-glucosyl-inner core oligosaccharide lipid A
